Pathway: pyrroloquinoline quinone biosynthesis
Organism: Pseudomonas aeruginosa (strain LESB58)

Class: Cofactor biosynthesis

Member: Coenzyme PQQ synthesis protein B, gene pqqB (PLES_33371), UniProt B7VAB9
  Function: May be involved in the transport of PQQ or its precursor to the periplasm.
  Evidence for the pathway: by sequence model
Member: Pyrroloquinoline-quinone synthase, gene pqqC (PLES_33361), UniProt B7VAB8, EC 1.3.3.11
  6-(2-amino-2-carboxyethyl)-7,8-dioxo-1,2,3,4,7,8-hexahydroquinoline-2,4-dicarboxylate + 3 O2 = pyrroloquinoline quinone + 2 H2O2 + 2 H2O + H(+) [RHEA:10692]
  Evidence for the pathway: by sequence model
Member: PqqA binding protein, gene pqqD (PLES_33351), UniProt B7VAB7
  Function: Functions as a PqqA binding protein and presents PqqA to PqqE, in the pyrroloquinoline quinone (PQQ) biosynthetic pathway.
  Evidence for the pathway: by sequence model
Member: PqqA peptide cyclase, gene pqqE (PLES_33341), UniProt B7VAB6, EC 1.21.98.4
  [PQQ precursor protein] + S-adenosyl-L-methionine = E-Y cross-linked-[PQQ precursor protein] + 5'-deoxyadenosine + L-methionine + H(+) [RHEA:56836]
  Cofactors: [4Fe-4S] cluster
  Evidence for the pathway: by sequence model
